FRY (furry homolog (Drosophila))
Signalling relations curated in SPIKE. Organism: Homo sapiens.

Interacts with: YWHAG [PMID 15324660]